MNXR181902: aldehyde dehydrogenase [NAD(P)+]

Reaction: NADH (MNXM10) + nonanoate (MNXM12480) = 3,6-Nonadienal (MNXM726939) + NAD(+) (MNXM8) + H2O (WATER)
Not balanced or not checked.
Compounds:
- NADH (MNXM10; chebi:57945), C21H27N7O14P2, charge -2, SMILES NC(=O)C1=CN([C@@H]2O[C@H](COP(=O)([O-])OP(=O)([O-])OC[C@H]3O[C@@H](N4C=NC5=C4N=CN=C5N)[C@H](O)[C@@H]3O)[C@@H](O)[C@H]2O)C=CC1
- nonanoate (MNXM12480; chebi:32361), C9H17O2, charge -1, SMILES CCCCCCCCC(=O)[O-]
- 3,6-Nonadienal (MNXM726939; chebi:80444), C9H14O, charge 0, SMILES CC/C=C\C/C=C\CC=O
- NAD(+) (MNXM8; chebi:57540), C21H26N7O14P2, charge -1, SMILES NC(=O)C1=CC=C[N+]([C@@H]2O[C@H](COP(=O)([O-])OP(=O)([O-])OC[C@H]3O[C@@H](N4C=NC5=C4N=CN=C5N)[C@H](O)[C@@H]3O)[C@@H](O)[C@H]2O)=C1
- H2O (WATER; mnx:WATER), H2O, charge 0, SMILES [H]O[H]
EC numbers: 1.2.1.5 (aldehyde dehydrogenase [NAD(P)(+)])

The same reaction in each source database:
- ModelSEED rxn36592 (aldehyde dehydrogenase [NAD(P)+]; ALDEHYDE-DEHYDROGENASE-NADORNOP+-RXN.c.metaexp.CPD-8505_CPD-8685_NAD_NADH; ALDH; aldehyde:NAD(P)+ oxidoreductase): H2O + NAD + 2 H+ + 3,6-Nonadienal = NADH + Nonanoate
